Reaction: S-adenosyl-L-homocysteine (MNXM1102167) + Fatty-Acid-Methyl-Esters (MNXM512008) = S-adenosyl-L-methionine (MNXM1363767) + Fatty-Acids (MNXM728578)
Not balanced or not checked.
Compounds:
- S-adenosyl-L-homocysteine (MNXM1102167; chebi:57856), C14H20N6O5S, charge 0, SMILES NC1=NC=NC2=C1N=CN2[C@@H]1O[C@H](CSCC[C@H]([NH3+])C(=O)[O-])[C@@H](O)[C@H]1O
- Fatty-Acid-Methyl-Esters (MNXM512008; seedM:cpd27057), C3H5O2*, charge 0, SMILES [*]CC(=O)OC
- S-adenosyl-L-methionine (MNXM1363767; chebi:59789), C15H23N6O5S, charge 1, SMILES C[S+](CC[C@H]([NH3+])C(=O)[O-])C[C@H]1O[C@@H](N2C=NC3=C2N=CN=C3N)[C@H](O)[C@@H]1O
- Fatty-Acids (MNXM728578; seedM:cpd27058), CHO2*, charge 0, SMILES [*]C(=O)O[H]

The same reaction in each source database:
- ModelSEED: S-Adenosyl-L-methionine + Fatty-Acids = S-Adenosyl-homocysteine + Fatty-Acid-Methyl-Esters

Names: fatty acid methyltransferase; FATTY-ACID-O-METHYLTRANSFERASE-RXN.c; S-adenosyl-L-methionine:fatty-acid O-methyltransferase; fatty acid O-methyltransferase; fatty-acid O-methyltransferase
EC numbers: 2.1.1.15 (fatty-acid O-methyltransferase)
Source identifiers: ModelSEED rxn19692
MetaNetX MNXR175433
